Organism: Homo sapiens

Regulation collected from pathway and interaction resources:
Signalling regulators without a cited paper, each activates [this gene product]: CNR1 [Wang]
Signalling regulators without a cited paper, each inhibits [this gene product]: STX1A [Wang]
Binding partners, no direction known: CATSPER1 [IntAct, Lit-BM-17; PMID 16740636]

Intercellular roles and location: cell surface, ion channel, receptor, transmembrane, transporter

Target: CACNA1I
Identifier: Q9P0X4
Protein name: Voltage-dependent T-type calcium channel subunit alpha-1I